Organism: Blattella germanica (German cockroach) (Blatta germanica)

Member: Cytochrome c oxidase subunit 1, gene COI, UniProt Q36724, EC 7.1.1.9
  4 Fe(II)-[cytochrome c] + O2 + 8 H(+)(in) => 4 Fe(III)-[cytochrome c] + 2 H2O + 4 H(+)(out) [RHEA:11436]
  Cofactors: heme, Cu cation
  Location: Mitochondrion inner membrane; Multi-pass membrane protein
  Evidence for the pathway: by similarity

Pathway: oxidative phosphorylation (energy metabolism) in Blattella germanica (German cockroach) (Blatta germanica).
